Target: STXBP6
Organism: Homo sapiens
Identifier: Q8NFX7
Protein name: Syntaxin-binding protein 6

Regulation collected from pathway and interaction resources:
GLI1 (Transcription activator GLI1) induces transcription of STXBP6 [TFactS; PMID 19095649]
Binding partners, no direction known: STX4 [HPRD, SPIKE; PMID 12145319, 16189514]

Intercellular roles and location: intracellular